Pathway: IMP biosynthesis via de novo pathway
Organism: Shewanella sp. (strain W3-18-1)

Class: Purine metabolism

Sub-pathway: 5-amino-1-(5-phospho-D-ribosyl)imidazole-4-carboxamide from 5-amino-1-(5-phospho-D-ribosyl)imidazole-4-carboxylate
Step 1 of 2: Phosphoribosylaminoimidazole-succinocarboxamide synthase, gene purC (Sputw3181_3563), UniProt A1RNX8, EC 6.3.2.6
  5-amino-1-(5-phospho-D-ribosyl)imidazole-4-carboxylate + L-aspartate + ATP = (2S)-2-[5-amino-1-(5-phospho-beta-D-ribosyl)imidazole-4-carboxamido]succinate + ADP + phosphate + 2 H(+) [RHEA:22628]
  Evidence for the pathway: by sequence model

Sub-pathway: N(2)-formyl-N(1)-(5-phospho-D-ribosyl)glycinamide from N(1)-(5-phospho-D-ribosyl)glycinamide (formate route)
Step 1 of 1: Formate-dependent phosphoribosylglycinamide formyltransferase, gene purT (Sputw3181_3164), UniProt A1RMT4, EC 6.3.1.21
  N(1)-(5-phospho-beta-D-ribosyl)glycinamide + formate + ATP => N(2)-formyl-N(1)-(5-phospho-beta-D-ribosyl)glycinamide + ADP + phosphate + H(+) [RHEA:24829]
  Evidence for the pathway: by sequence model

Sub-pathway: 5-amino-1-(5-phospho-D-ribosyl)imidazole from N(2)-formyl-N(1)-(5-phospho-D-ribosyl)glycinamide
Step 2 of 2: Phosphoribosylformylglycinamidine cyclo-ligase, gene purM (Sputw3181_2426), UniProt A1RKQ5, EC 6.3.3.1
  2-formamido-N(1)-(5-O-phospho-beta-D-ribosyl)acetamidine + ATP = 5-amino-1-(5-phospho-beta-D-ribosyl)imidazole + ADP + phosphate + H(+) [RHEA:23032]
  Location: Cytoplasm
  Evidence for the pathway: by sequence model
